Relations of Homo sapiens PIGK in Recon X, through Pathway Commons
Pathway Commons derived these pairs by rule from the database's reactions. Any PMIDs belong to those reactions, and may not test the pair.

PIGK catalyses a step that follows the step catalysed by PIGF [PMID 8463218, 9356492, 9468317, 10727241, 10781593, 11483512 and 3 more]; PIGG [PMID 9356492, 9468317, 10727241, 11483512, 12802054, 15208306 and 1 more]; PIGO [PMID 8463218, 9356492, 9468317, 10727241, 10781593, 11483512 and 3 more]; PIGZ [PMID 9356492, 9468317, 10727241, 11483512, 12802054, 15208306].
PIGK catalyses a step that precedes the step catalysed by PGAP1 [PMID 9356492, 9468317, 10727241, 11483512, 12802054, 14734546 and 1 more].
PIGK is in a complex with GPAA1 [PMID 12802054, 14660601, 14681455, 32156170]; PIGS [PMID 12802054, 14660601, 14681455, 32156170]; PIGT [PMID 12802054, 14660601, 14681455, 32156170]; PIGU [PMID 12802054, 14660601, 14681455, 32156170].